Mechanisms of RegoNeo induing antitumor immunity in MSS‐CRLM
Personalized Neoantigen Vaccine plus Regorafenib Increases Rgs2⁺CD8⁺ T Cells Infiltration and Reprograms the Tumor Microenvironment in Microsatellite Stable Colorectal Cancer Liver Metastases. Hengkai Chen, et al. Adv Sci (Weinh). 2025 Sep;12(36). PMC12462951, S1

The mechanisms of RegoNeo induing antitumor immunity in MSS‐CRLM. Personalized neoantigen vaccine elicits neoantigen‐specific T cells (left); Regorafenib reprograms the immunosuppressive TME (right); Rgs2+CD8+ T cells recruit B cells through the CXCL12/CXCR4 axis and facilitate their collaboration via the MIF/CD74 pathway, thereby enhancing tumor‐specific immunity (middle)

Automatic matches of the figure's words to Homo sapiens gene names (unchecked): RGS2, RIEG2, CD8A, CD8B, CD274, PDCD1, RPL17, SOAT1, STAT1, STAT2, STAT3, STAT4, STAT6, STAT5A, STAT5B, HLA-C, TRA, TRB, TRD, TRG, CXCL12, CXCR4, CD74, MIF, AMH, S100A9, GZMB
